Octopine
KEGG compound C04137
Also called: D-Octopine; N2-(D-1-Carboxyethyl)-L-arginine; N2-(1-Carboxyethyl)-L-arginine; Arginine, N2-(1-carboxyethyl)-, L-; D-(+)-Octopine; L-Arginine, N2-(1-carboxyethyl)-, (R)-; L-Arginine, N2-[(1R)-1-carboxyethyl]-

[Properties]
* Formula: C9H18N4O4
* Exact mass: 246.1328
* Mol weight: 246.26

[Reactions]
* Octopine + NAD+ + H2O <=> L-Arginine + Pyruvate + NADH + H+ (R00562, EC 1.5.1.11)
* Octopine + H2O + Acceptor <=> L-Arginine + Pyruvate + Reduced acceptor (R12707)

[Pathways]
* Arginine and proline metabolism (map00330)
* Metabolic pathways (map01100)
* ABC transporters (map02010)

[Cross-references]
* CAS: 34522-32-2
* PubChem: 6823
* KNApSAcK: C00001549
* PDB-CCD: 6DB[PDBj]
* NIKKAJI: J18.376H
